A compound

Properties
  Formula: C9H6N2O2
  Exact mass: 174.0429
  Mol weight: 174.16

Name of this compound: Quinoxaline-2-carboxylic acid
KEGG compound C18624

Cross-references
  PubChem: 124489298
  PDB-CCD: QUI[PDBj]
